Organism: Homo sapiens
Source: CORUM
Cell line: HEK-293 cells
Purification: coimmunoprecipitation
Reference: PMID 18190796

Subunits (3):
- DDR1 (discoidin domain receptor tyrosine kinase 1): Epithelial discoidin domain-containing receptor 1
- PRKCZ (protein kinase C zeta): Protein kinase C zeta type
- WWC1 (WW and C2 domain containing 1): Protein KIBRA

Complex: DDR1-PRKCZ-WWC1 complex
DDR1, PRKCZ and WWC1 interact in atripartite complex, but predominantly in the absence of collagen.
Functions: intracellular signal transduction
